MNXR169411: reaction in the MetaNetX namespace

Reaction: (+)-dehydrodiconiferyl acid carboxylate (MNXM162511) + H(+) (MNXM1) + a quinol (MNXM56807) = (+)-dehydrodiconiferyl acid ketone (MNXM162512) + a quinone (MNXM740099) + H2O (WATER)
Mass and charge balanced.
Compounds:
- (+)-dehydrodiconiferyl acid carboxylate (MNXM162511; chebi:131935), C20H16O8, charge -2, SMILES COC1=CC([C@H]2OC3=C(OC)C=C(/C=C/C(=O)[O-])C=C3[C@@H]2C(=O)[O-])=CC=C1O
- H(+) (MNXM1; mnx:PROTON), H, charge 1, SMILES [H+]
- a quinol (MNXM56807; chebi:24646), C6H2O2*4, charge 0, SMILES [*]C1=C([*])C(O)=C([*])C([*])=C1O
- (+)-dehydrodiconiferyl acid ketone (MNXM162512; chebi:131936), C20H17O7, charge -1, SMILES COC1=CC([C@H]2OC3=C(OC)C=C(/C=C/C(=O)[O-])C=C3[C@@H]2C=O)=CC=C1O
- a quinone (MNXM740099; chebi:132124), C6O2*4, charge 0, SMILES [*]C1=C([*])C(=O)C([*])=C([*])C1=O
- H2O (WATER; mnx:WATER), H2O, charge 0, SMILES [H]O[H]

The same reaction in each source database:
- Rhea 49872: (+)-dehydrodiconiferyl acid ketone + a quinone + H2O = (+)-dehydrodiconiferyl acid carboxylate + a quinol + H(+)
